A biochemical reaction

Equation
D-Arabitol + NADP+ <=> D-Ribulose + NADPH + H+

Compounds
NADPH (C00005, C21H30N7O17P3)
NADP+ (C00006, C21H29N7O17P3)
H+ (C00080, H)
D-Ribulose (C00309, C5H10O5)
D-Arabitol (C01904, C5H12O5)

Substrate-product pairs
NADPH / NADP+ (RC00001)
D-Ribulose / D-Arabitol (RC00102)

Pathways
Pentose and glucuronate interconversions (map00040)
Metabolic pathways (map01100)

Name of this reaction: D-arabinitol:NADP+ oxidoreductase
KEGG reaction R07144

Enzymes
D-arabinitol dehydrogenase (NADP+) (EC 1.1.1.287)

Orthologs
D-arabinitol dehydrogenase (NADP+) (ARD1, K17818)

Cross-references
RHEA: 11871
